Relations of Homo sapiens AQP7 in Comparative Toxicogenomics Database, through Pathway Commons (part 3 of 3)
Gene-to-gene relations here were derived automatically, often by joining two papers through a shared chemical. They need not mean that one gene acts on the other.

AQP7 changes the state of RAB27B [PMID 11972053, 32406909]; RAB30 [PMID 11972053, 32406909]; RAB32 [PMID 11972053, 32406909]; RAB3D [PMID 11972053, 32406909]; RAB3GAP1 [PMID 11972053, 32406909]; RAB4A [PMID 11972053, 32406909]; RAB6A [PMID 11972053, 32406909]; RABGAP1 [PMID 11972053, 32406909]; RAC2 [PMID 11972053, 32406909]; RACGAP1 [PMID 11972053, 32406909]; RACK1 [PMID 11972053, 32406909]; RAD21 [PMID 11972053, 32406909]; RAD51C [PMID 11972053, 32406909]; RAD52 [PMID 11972053, 32406909]; RAE1 [PMID 11972053, 32406909]; RALGAPA1 [PMID 11972053, 32406909]; RALGAPB [PMID 11972053, 32406909]; RAN [PMID 11972053, 32406909]; RANGRF [PMID 11972053, 32406909]; RAP1A [PMID 11972053, 32406909]; RAP1GDS1 [PMID 11972053, 32406909]; RAP2B [PMID 11972053, 32406909]; RAPGEF1 [PMID 11972053, 32406909]; RAPGEF2 [PMID 11972053, 32406909]; RAPH1 [PMID 11972053, 32406909].
AQP7 changes the state of RARS1 [PMID 11972053, 32406909]; RASA1 [PMID 11972053, 32406909]; RASSF2 [PMID 11972053, 32406909]; RASSF8 [PMID 11972053, 32406909]; RBFOX2 [PMID 11972053, 32406909]; RBIS [PMID 11972053, 32406909]; RBL2 [PMID 11972053, 32406909]; RBM24 [PMID 11972053, 32406909]; RBM27 [PMID 11972053, 32406909]; RBM33 [PMID 11972053, 32406909]; RBM38 [PMID 11972053, 32406909]; RBM39 [PMID 11972053, 32406909]; RBM43 [PMID 11972053, 32406909]; RBM45 [PMID 11972053, 32406909]; RBMX [PMID 11972053, 32406909]; RBP7 [PMID 11972053, 32406909]; RBX1 [PMID 11972053, 32406909]; RC3H1 [PMID 11972053, 32406909]; RCAN1 [PMID 11972053, 32406909]; RCN1 [PMID 11972053, 32406909]; RCOR1 [PMID 11972053, 32406909]; RECQL [PMID 11972053, 32406909]; RELA [PMID 11972053, 20199942, 22387281]; RELB [PMID 11972053, 18418899]; RELCH [PMID 11972053, 32406909].
AQP7 changes the state of RELN [PMID 11972053, 32406909]; REPS2 [PMID 11972053, 32406909]; RERE [PMID 11972053, 32406909]; RESF1 [PMID 11972053, 32406909]; REV3L [PMID 11972053, 32406909]; REXO2 [PMID 11972053, 32406909]; RFC5 [PMID 11972053, 32406909]; RFWD3 [PMID 11972053, 32406909]; RFX7 [PMID 11972053, 32406909]; RGL1 [PMID 11972053, 32406909]; RGS20 [PMID 11972053, 32406909]; RGS5 [PMID 11972053, 32406909]; RHBDD1 [PMID 11972053, 32406909]; RHBDL1 [PMID 11972053, 32406909]; RHEB [PMID 11972053, 32406909]; RHOA [PMID 11972053, 32406909]; RHOB [PMID 11972053, 32406909]; RHOG [PMID 11972053, 32406909]; RICTOR [PMID 11972053, 32406909]; RIDA [PMID 11972053, 32406909]; RIF1 [PMID 11972053, 32406909]; RLF [PMID 11972053, 32406909]; RMRP [PMID 11972053, 32406909]; RNASEH2A [PMID 11972053, 32406909]; RNF111 [PMID 11972053, 32406909].
AQP7 changes the state of RNF14 [PMID 11972053, 32406909]; RNF141 [PMID 11972053, 32406909]; RNF144A [PMID 11972053, 32406909]; RNF144B [PMID 11972053, 32406909]; RNF149 [PMID 11972053, 32406909]; RNF181 [PMID 11972053, 32406909]; RNF19A [PMID 11972053, 32406909]; RNF19B [PMID 11972053, 32406909]; RNF213 [PMID 11972053, 32406909]; RNF7 [PMID 11972053, 32406909]; RNGTT [PMID 11972053, 32406909]; ROBO4 [PMID 11972053, 32406909]; ROCK2 [PMID 11972053, 32406909]; ROMO1 [PMID 11972053, 32406909]; RORB [PMID 11972053, 32406909]; RP2 [PMID 11972053, 32406909]; RPA2 [PMID 11972053, 32406909]; RPF2 [PMID 11972053, 32406909]; RPL10 [PMID 11972053, 32406909]; RPL10A [PMID 11972053, 32406909]; RPL11 [PMID 11972053, 32406909]; RPL12 [PMID 11972053, 32406909]; RPL13 [PMID 11972053, 32406909]; RPL13AP5 [PMID 11972053, 32406909]; RPL14 [PMID 11972053, 32406909].
AQP7 changes the state of RPL15 [PMID 11972053, 32406909]; RPL17 [PMID 11972053, 32406909]; RPL18 [PMID 11972053, 32406909]; RPL18A [PMID 11972053, 32406909]; RPL19 [PMID 11972053, 32406909]; RPL22 [PMID 11972053, 32406909]; RPL22L1 [PMID 11972053, 32406909]; RPL23 [PMID 11972053, 32406909]; RPL23A [PMID 11972053, 32406909]; RPL24 [PMID 11972053, 32406909]; RPL26 [PMID 11972053, 32406909]; RPL26L1 [PMID 11972053, 32406909]; RPL27 [PMID 11972053, 32406909]; RPL27A [PMID 11972053, 32406909]; RPL28 [PMID 11972053, 32406909]; RPL29 [PMID 11972053, 32406909]; RPL30 [PMID 11972053, 32406909]; RPL31 [PMID 11972053, 32406909]; RPL32 [PMID 11972053, 32406909]; RPL34 [PMID 11972053, 32406909]; RPL35 [PMID 11972053, 32406909]; RPL35A [PMID 11972053, 32406909]; RPL36 [PMID 11972053, 32406909]; RPL36A [PMID 11972053, 32406909]; RPL36AL [PMID 11972053, 32406909].
AQP7 changes the state of RPL37 [PMID 11972053, 32406909]; RPL37A [PMID 11972053, 32406909]; RPL38 [PMID 11972053, 32406909]; RPL39 [PMID 11972053, 32406909]; RPL39L [PMID 11972053, 32406909]; RPL4 [PMID 11972053, 32406909]; RPL41 [PMID 11972053, 32406909]; RPL5 [PMID 11972053, 32406909]; RPL6 [PMID 11972053, 32406909]; RPL7 [PMID 11972053, 32406909]; RPL7A [PMID 11972053, 32406909]; RPL8 [PMID 11972053, 32406909]; RPL9 [PMID 11972053, 32406909]; RPL9P7 [PMID 11972053, 32406909]; RPL9P8 [PMID 11972053, 32406909]; RPLP0 [PMID 11972053, 32406909]; RPLP1 [PMID 11972053, 32406909]; RPLP2 [PMID 11972053, 32406909]; RPPH1 [PMID 11972053, 32406909]; RPS10 [PMID 11972053, 32406909]; RPS11 [PMID 11972053, 32406909]; RPS12 [PMID 11972053, 32406909]; RPS13 [PMID 11972053, 32406909]; RPS14 [PMID 11972053, 32406909]; RPS15 [PMID 11972053, 32406909].
AQP7 changes the state of RPS15A [PMID 11972053, 32406909]; RPS16 [PMID 11972053, 32406909]; RPS18 [PMID 11972053, 32406909]; RPS19 [PMID 11972053, 32406909]; RPS19BP1 [PMID 11972053, 32406909]; RPS2 [PMID 11972053, 32406909]; RPS20 [PMID 11972053, 32406909]; RPS21 [PMID 11972053, 32406909]; RPS23 [PMID 11972053, 32406909]; RPS24 [PMID 11972053, 32406909]; RPS25 [PMID 11972053, 32406909]; RPS26 [PMID 11972053, 32406909]; RPS27 [PMID 11972053, 32406909]; RPS27A [PMID 11972053, 32406909]; RPS27L [PMID 11972053, 32406909]; RPS28 [PMID 11972053, 32406909]; RPS29 [PMID 11972053, 32406909]; RPS3 [PMID 11972053, 32406909]; RPS3A [PMID 11972053, 32406909]; RPS4X [PMID 11972053, 32406909]; RPS5 [PMID 11972053, 32406909]; RPS6 [PMID 11972053, 32406909]; RPS6KA3 [PMID 11972053, 32406909]; RPS6KC1 [PMID 11972053, 32406909]; RPS7 [PMID 11972053, 32406909].
AQP7 changes the state of RPS8 [PMID 11972053, 32406909]; RPS9 [PMID 11972053, 32406909]; RPSA [PMID 11972053, 32406909]; RPSA2 [PMID 11972053, 32406909]; RRAS2 [PMID 11972053, 32406909]; RRBP1 [PMID 11972053, 32406909]; RREB1 [PMID 11972053, 32406909]; RRM1 [PMID 11972053, 32406909]; RRM2B [PMID 11972053, 32406909]; RRN3 [PMID 11972053, 32406909]; RRP15 [PMID 11972053, 32406909]; RSL24D1 [PMID 11972053, 32406909]; RTCB [PMID 11972053, 32406909]; RTF2 [PMID 11972053, 32406909]; RTN3 [PMID 11972053, 32406909]; RTN4 [PMID 11972053, 32406909]; RTN4IP1 [PMID 11972053, 32406909]; RTP4 [PMID 11972053, 32406909]; RTRAF [PMID 11972053, 32406909]; RUVBL1 [PMID 11972053, 32406909]; RUVBL2 [PMID 11972053, 32406909]; RWDD2B [PMID 11972053, 32406909]; S100A10 [PMID 11972053, 32406909]; S100A11 [PMID 11972053, 32406909]; S100A6 [PMID 11972053, 32406909].
AQP7 changes the state of S100P [PMID 11972053, 32406909]; SAC3D1 [PMID 11972053, 32406909]; SACM1L [PMID 11972053, 32406909]; SAMD9 [PMID 11972053, 32406909]; SAP18 [PMID 11972053, 32406909]; SAP30 [PMID 11972053, 32406909]; SAPCD2 [PMID 11972053, 32406909]; SAR1A [PMID 11972053, 32406909]; SART3 [PMID 11972053, 32406909]; SASH1 [PMID 11972053, 32406909]; SASS6 [PMID 11972053, 32406909]; SATB2 [PMID 11972053, 32406909]; SBDSP1 [PMID 11972053, 32406909]; SBNO2 [PMID 11972053, 32406909]; SCAI [PMID 11972053, 32406909]; SCAND1 [PMID 11972053, 32406909]; SCN8A [PMID 11972053, 32406909]; SCRIB [PMID 11972053, 32406909]; SCRN1 [PMID 11972053, 32406909]; SCYL1 [PMID 11972053, 32406909]; SDCBP [PMID 11972053, 32406909]; SDF2L1 [PMID 11972053, 32406909]; SDHAF3 [PMID 11972053, 32406909]; SDHAP1 [PMID 11972053, 32406909]; SDHD [PMID 11972053, 32406909].
AQP7 changes the state of SEC11A [PMID 11972053, 32406909]; SEC13 [PMID 11972053, 32406909]; SEC23A [PMID 11972053, 32406909]; SEC23B [PMID 11972053, 32406909]; SEC24B [PMID 11972053, 32406909]; SEC24D [PMID 11972053, 32406909]; SEC31A [PMID 11972053, 32406909]; SEC61G [PMID 11972053, 32406909]; SEC62 [PMID 11972053, 32406909]; SECISBP2L [PMID 11972053, 32406909]; SEL1L [PMID 11972053, 32406909]; SEL1L3 [PMID 11972053, 32406909]; SELENOF [PMID 11972053, 32406909]; SELENOK [PMID 11972053, 32406909]; SEMA3C [PMID 11972053, 32406909]; SEMA3D [PMID 11972053, 32406909]; SEPTIN10 [PMID 11972053, 32406909]; SERBP1 [PMID 11972053, 32406909]; SERTAD1 [PMID 11972053, 32406909]; SERTAD2 [PMID 11972053, 32406909]; SERTAD3 [PMID 11972053, 32406909]; SESN2 [PMID 11972053, 32406909]; SETD2 [PMID 11972053, 32406909]; SF3B1 [PMID 11972053, 32406909]; SF3B3 [PMID 11972053, 32406909].
AQP7 changes the state of SF3B5 [PMID 11972053, 32406909]; SF3B6 [PMID 11972053, 32406909]; SFXN1 [PMID 11972053, 32406909]; SH3BGRL3 [PMID 11972053, 32406909]; SH3D19 [PMID 11972053, 32406909]; SH3D21 [PMID 11972053, 32406909]; SH3GL3 [PMID 11972053, 32406909]; SH3KBP1 [PMID 11972053, 32406909]; SHC1 [PMID 11972053, 14674888]; SHCBP1 [PMID 11972053, 32406909]; SHISAL1 [PMID 11972053, 32406909]; SHMT2 [PMID 11972053, 32406909]; SHPK [PMID 11972053, 32406909]; SHROOM2 [PMID 11972053, 32406909]; SHTN1 [PMID 11972053, 32406909]; SIGMAR1 [PMID 11972053, 32406909]; SINHCAF [PMID 11972053, 32406909]; SIPA1L1 [PMID 11972053, 32406909]; SIRPB1 [PMID 11972053, 32406909]; SIRT1 [PMID 11972053, 25281835, 32406909]; SIVA1 [PMID 11972053, 32406909]; SIX1 [PMID 11972053, 32406909]; SIX4 [PMID 11972053, 32406909]; SKA1 [PMID 11972053, 32406909]; SKA2 [PMID 11972053, 32406909].
AQP7 changes the state of SKIC3 [PMID 11972053, 32406909]; SKP1 [PMID 11972053, 32406909]; SLC12A6 [PMID 11972053, 32406909]; SLC16A3 [PMID 11972053, 32406909]; SLC23A2 [PMID 11972053, 32406909]; SLC25A11 [PMID 11972053, 32406909]; SLC25A16 [PMID 11972053, 32406909]; SLC25A17 [PMID 11972053, 32406909]; SLC25A3 [PMID 11972053, 32406909]; SLC25A4 [PMID 11972053, 32406909]; SLC25A5 [PMID 11972053, 32406909]; SLC2A11 [PMID 11972053, 32406909]; SLC2A14 [PMID 11972053, 32406909]; SLC30A1 [PMID 11972053, 32406909]; SLC30A6 [PMID 11972053, 32406909]; SLC30A9 [PMID 11972053, 32406909]; SLC35A3 [PMID 11972053, 32406909]; SLC35A5 [PMID 11972053, 32406909]; SLC38A2 [PMID 11972053, 32406909]; SLC39A10 [PMID 11972053, 32406909]; SLC39A11 [PMID 11972053, 32406909]; SLC39A14 [PMID 11972053, 32406909]; SLC4A7 [PMID 11972053, 32406909]; SLC7A1 [PMID 11972053, 32406909]; SLC7A11 [PMID 11972053, 32406909].
AQP7 changes the state of SLIRP [PMID 11972053, 32406909]; SLK [PMID 11972053, 32406909]; SMARCA5 [PMID 11972053, 32406909]; SMARCAD1 [PMID 11972053, 32406909]; SMARCC2 [PMID 11972053, 32406909]; SMC1A [PMID 11972053, 32406909]; SMC5 [PMID 11972053, 32406909]; SMCHD1 [PMID 11972053, 32406909]; SMDT1 [PMID 11972053, 32406909]; SMG1 [PMID 11972053, 32406909]; SMG1P3 [PMID 11972053, 32406909]; SMG7 [PMID 11972053, 32406909]; SMIM12 [PMID 11972053, 32406909]; SMIM15 [PMID 11972053, 32406909]; SMIM22 [PMID 11972053, 32406909]; SMIM26 [PMID 11972053, 32406909]; SMIM30 [PMID 11972053, 32406909]; SMIM7 [PMID 11972053, 32406909]; SMURF2 [PMID 11972053, 32406909]; SNAI1 [PMID 11972053, 32406909]; SNAPC4 [PMID 11972053, 32406909]; SNCB [PMID 11972053, 32406909]; SNF8 [PMID 11972053, 32406909]; SNHG1 [PMID 11972053, 32406909]; SNHG12 [PMID 11972053, 32406909].
AQP7 changes the state of SNHG17 [PMID 11972053, 32406909]; SNHG29 [PMID 11972053, 32406909]; SNHG32 [PMID 11972053, 32406909]; SNHG5 [PMID 11972053, 32406909]; SNHG6 [PMID 11972053, 32406909]; SNHG8 [PMID 11972053, 32406909]; SNRK [PMID 11972053, 32406909]; SNRNP48 [PMID 11972053, 32406909]; SNRNP70 [PMID 11972053, 32406909]; SNRPA [PMID 11972053, 32406909]; SNRPA1 [PMID 11972053, 32406909]; SNRPB [PMID 11972053, 32406909]; SNRPB2 [PMID 11972053, 32406909]; SNRPC [PMID 11972053, 32406909]; SNRPD1 [PMID 11972053, 32406909]; SNRPD2 [PMID 11972053, 32406909]; SNRPD3 [PMID 11972053, 32406909]; SNRPE [PMID 11972053, 32406909]; SNRPF [PMID 11972053, 32406909]; SNRPG [PMID 11972053, 32406909]; SNU13 [PMID 11972053, 32406909]; SNX13 [PMID 11972053, 32406909]; SNX2 [PMID 11972053, 32406909]; SNX24 [PMID 11972053, 32406909]; SNX3 [PMID 11972053, 32406909].
AQP7 changes the state of SNX7 [PMID 11972053, 32406909]; SNX9 [PMID 11972053, 32406909]; SOCS5 [PMID 11972053, 32406909]; SOD1 [PMID 11972053, 32406909]; SOD2 [PMID 11972053, 32406909]; SORL1 [PMID 11972053, 32406909]; SOS1 [PMID 11972053, 32406909]; SOS2 [PMID 11972053, 32406909]; SOX5 [PMID 11972053, 32406909]; SP4 [PMID 11972053, 32406909]; SPAG4 [PMID 11972053, 32406909]; SPAG5 [PMID 11972053, 32406909]; SPAG9 [PMID 11972053, 32406909]; SPAST [PMID 11972053, 32406909]; SPC25 [PMID 11972053, 32406909]; SPECC1 [PMID 11972053, 32406909]; SPECC1L [PMID 11972053, 32406909]; SPEN [PMID 11972053, 32406909]; SPIDR [PMID 11972053, 32406909]; SPIN1 [PMID 11972053, 32406909]; SPIN3 [PMID 11972053, 32406909]; SPIRE1 [PMID 11972053, 32406909]; SPMIP4 [PMID 11972053, 32406909]; SPOP [PMID 11972053, 32406909]; SPOPL [PMID 11972053, 32406909].
AQP7 changes the state of SPR [PMID 11972053, 32406909]; SPTAN1 [PMID 11972053, 32406909]; SPTBN1 [PMID 11972053, 32406909]; SPTLC1 [PMID 11972053, 32406909]; SPTLC2 [PMID 11972053, 32406909]; SQOR [PMID 11972053, 32406909]; SRBD1 [PMID 11972053, 32406909]; SRCAP [PMID 11972053, 32406909]; SRCIN1 [PMID 11972053, 32406909]; SRFBP1 [PMID 11972053, 32406909]; SRGAP1 [PMID 11972053, 32406909]; SRGAP2 [PMID 11972053, 32406909]; SRGAP2B [PMID 11972053, 32406909]; SRGAP3 [PMID 11972053, 32406909]; SRGN [PMID 11972053, 32406909]; SRI [PMID 11972053, 32406909]; SRP14 [PMID 11972053, 32406909]; SRP9 [PMID 11972053, 32406909]; SRPK1 [PMID 11972053, 32406909]; SRSF1 [PMID 11972053, 32406909]; SRSF3 [PMID 11972053, 32406909]; SRSF7 [PMID 11972053, 32406909]; SRSF9 [PMID 11972053, 32406909]; SRXN1 [PMID 11972053, 32406909]; SSBP1 [PMID 11972053, 32406909].
AQP7 changes the state of SSH1 [PMID 11972053, 32406909]; SSR3 [PMID 11972053, 32406909]; SSR4 [PMID 11972053, 32406909]; ST3GAL3 [PMID 11972053, 32406909]; ST8SIA4 [PMID 11972053, 32406909]; STAG2 [PMID 11972053, 32406909]; STAM [PMID 11972053, 32406909]; STAM-DT [PMID 11972053, 32406909]; STAMBP [PMID 11972053, 32406909]; STARD3NL [PMID 11972053, 32406909]; STARD9 [PMID 11972053, 32406909]; STAU1 [PMID 11972053, 32406909]; STIL [PMID 11972053, 32406909]; STK10 [PMID 11972053, 32406909]; STK3 [PMID 11972053, 32406909]; STK32B [PMID 11972053, 32406909]; STK38L [PMID 11972053, 32406909]; STK4-DT [PMID 11972053, 32406909]; STMN1 [PMID 11972053, 32406909]; STOML2 [PMID 11972053, 32406909]; STRN [PMID 11972053, 32406909]; STRN3 [PMID 11972053, 32406909]; STS [PMID 11972053, 32406909]; STT3A [PMID 11972053, 32406909]; STXBP1 [PMID 11972053, 32406909].
AQP7 changes the state of STXBP3 [PMID 11972053, 32406909]; STYXL1 [PMID 11972053, 32406909]; SUB1 [PMID 11972053, 32406909]; SUCLG1 [PMID 11972053, 32406909]; SUCLG2 [PMID 11972053, 32406909]; SUGT1 [PMID 11972053, 32406909]; SUMF2 [PMID 11972053, 32406909]; SUMO1 [PMID 11972053, 32406909]; SUMO2 [PMID 11972053, 32406909]; SUN1 [PMID 11972053, 32406909]; SUPT16H [PMID 11972053, 32406909]; SUPT4H1 [PMID 11972053, 32406909]; SURF2 [PMID 11972053, 32406909]; SVIL [PMID 11972053, 32406909]; SWI5 [PMID 11972053, 32406909]; SYAP1 [PMID 11972053, 32406909]; SYNE1 [PMID 11972053, 32406909]; SYNGR2 [PMID 11972053, 32406909]; SYNJ1 [PMID 11972053, 32406909]; SYNM [PMID 11972053, 32406909]; SYT1 [PMID 11972053, 32406909]; SYTL4 [PMID 11972053, 32406909]; SZT2 [PMID 11972053, 32406909]; TACC1 [PMID 11972053, 32406909]; TAF1A [PMID 11972053, 32406909].
AQP7 changes the state of TAF1B [PMID 11972053, 32406909]; TAF2 [PMID 11972053, 32406909]; TAF4B [PMID 11972053, 32406909]; TAF8 [PMID 11972053, 32406909]; TAF9B [PMID 11972053, 32406909]; TAGLN2 [PMID 11972053, 32406909]; TALDO1 [PMID 11972053, 32406909]; TANC2 [PMID 11972053, 32406909]; TAOK1 [PMID 11972053, 32406909]; TARDBP [PMID 11972053, 29109149]; TASOR2 [PMID 11972053, 32406909]; TASP1 [PMID 11972053, 32406909]; TATDN1 [PMID 11972053, 32406909]; TATDN3 [PMID 11972053, 32406909]; TBC1D23 [PMID 11972053, 32406909]; TBC1D5 [PMID 11972053, 32406909]; TBC1D8B [PMID 11972053, 32406909]; TBCA [PMID 11972053, 32406909]; TBCB [PMID 11972053, 32406909]; TBCE [PMID 11972053, 32406909]; TBL1XR1 [PMID 11972053, 32406909]; TBPL1 [PMID 11972053, 32406909]; TCEA1 [PMID 11972053, 32406909]; TCF12 [PMID 11972053, 32406909]; TCF7L1 [PMID 11972053, 32406909].
AQP7 changes the state of TCHP [PMID 11972053, 32406909]; TCP11L2 [PMID 11972053, 32406909]; TEAD1 [PMID 11972053, 32406909]; TEAD4 [PMID 11972053, 32406909]; TENM3 [PMID 11972053, 32406909]; TEP1 [PMID 11972053, 32406909]; TET2 [PMID 11972053, 32406909]; TEX2 [PMID 11972053, 32406909]; TFAP2C [PMID 11972053, 32406909]; TGFA [PMID 11972053]; TGFBRAP1 [PMID 11972053, 32406909]; TGIF1 [PMID 11972053, 32406909]; THNSL1 [PMID 11972053, 32406909]; THOC3 [PMID 11972053, 32406909]; THOC7 [PMID 11972053, 32406909]; THUMPD2 [PMID 11972053, 32406909]; TIA1 [PMID 11972053, 32406909]; TIAL1 [PMID 11972053, 29109149]; TIAM1 [PMID 11972053, 32406909]; TIGAR [PMID 11972053, 32406909]; TIGD2 [PMID 11972053, 32406909]; TIMELESS [PMID 11972053, 32406909]; TIMM17A [PMID 11972053, 24315374]; TIMM21 [PMID 11972053, 32406909]; TIMM23 [PMID 11972053, 24315374].
AQP7 changes the state of TIMMDC1 [PMID 11972053, 32406909]; TIPIN [PMID 11972053, 32406909]; TIPRL [PMID 11972053, 32406909]; TJP1 [PMID 11972053, 32406909]; TKT [PMID 11972053, 32406909]; TLK1 [PMID 11972053, 32406909]; TMA16 [PMID 11972053, 32406909]; TMA7 [PMID 11972053, 32406909]; TMBIM4 [PMID 11972053, 32406909]; TMCC3 [PMID 11972053, 32406909]; TMED2 [PMID 11972053, 32406909]; TMEM106C [PMID 11972053, 32406909]; TMEM116 [PMID 11972053, 32406909]; TMEM119 [PMID 11972053, 32406909]; TMEM126B [PMID 11972053, 32406909]; TMEM144 [PMID 11972053, 32406909]; TMEM147 [PMID 11972053, 32406909]; TMEM14A [PMID 11972053, 32406909]; TMEM14C [PMID 11972053, 32406909]; TMEM161A [PMID 11972053, 32406909]; TMEM18 [PMID 11972053, 32406909]; TMEM187 [PMID 11972053, 32406909]; TMEM208 [PMID 11972053, 32406909]; TMEM216 [PMID 11972053, 32406909]; TMEM218 [PMID 11972053, 32406909].
AQP7 changes the state of TMEM219 [PMID 11972053, 32406909]; TMEM237 [PMID 11972053, 32406909]; TMEM256 [PMID 11972053, 32406909]; TMEM258 [PMID 11972053, 32406909]; TMEM262 [PMID 11972053, 32406909]; TMEM38B [PMID 11972053, 32406909]; TMEM39B [PMID 11972053, 32406909]; TMEM65 [PMID 11972053, 32406909]; TMEM70 [PMID 11972053, 32406909]; TMF1 [PMID 11972053, 32406909]; TMSB10 [PMID 11972053, 32406909]; TMX3 [PMID 11972053, 32406909]; TNC [PMID 11972053, 32406909]; TNFAIP3 [PMID 11972053, 32406909]; TNFAIP8L1 [PMID 11972053, 32406909]; TNFSF10 [PMID 11972053, 32406909]; TNKS [PMID 11972053, 32406909]; TNKS2 [PMID 11972053, 32406909]; TNPO1 [PMID 11972053, 32406909]; TNPO3 [PMID 11972053, 32406909]; TNRC18 [PMID 11972053, 32406909]; TNRC6A [PMID 11972053, 32406909]; TNS4 [PMID 11972053, 32406909]; TOMM22 [PMID 11972053, 32406909]; TOMM5 [PMID 11972053, 32406909].
AQP7 changes the state of TOMM6 [PMID 11972053, 32406909]; TOMM7 [PMID 11972053, 32406909]; TONSL [PMID 11972053, 32406909]; TOP2A [PMID 11972053, 32406909]; TOP2B [PMID 11972053, 32406909]; TOR1AIP1 [PMID 11972053, 32406909]; TP53 [PMID 11972053, 20199942, 22366412, 25281835, 30177839, 33097607]; TP53BP2 [PMID 11972053, 32406909]; TPCN1 [PMID 11972053, 32406909]; TPD52 [PMID 11972053, 32406909]; TPI1 [PMID 11972053, 32406909]; TPK1 [PMID 11972053, 32406909]; TPM3 [PMID 11972053, 32406909]; TPM4 [PMID 11972053, 32406909]; TPP2 [PMID 11972053, 32406909]; TPRKB [PMID 11972053, 32406909]; TPT1 [PMID 11972053, 32406909]; TPX2 [PMID 11972053, 32406909]; TRANK1 [PMID 11972053, 32406909]; TRAPPC10 [PMID 11972053, 32406909]; TRAPPC2L [PMID 11972053, 32406909]; TRAPPC5 [PMID 11972053, 32406909]; TRAPPC8 [PMID 11972053, 32406909]; TRHDE [PMID 11972053, 32406909]; TRIM25 [PMID 11972053, 32406909].
AQP7 changes the state of TRIM28 [PMID 11972053, 32406909]; TRIM38 [PMID 11972053, 32406909]; TRIM5 [PMID 11972053, 32406909]; TRIM67 [PMID 11972053, 32406909]; TRIM69 [PMID 11972053, 32406909]; TRIM9 [PMID 11972053, 32406909]; TRIO [PMID 11972053, 32406909]; TRIP11 [PMID 11972053, 32406909]; TRIP12 [PMID 11972053, 32406909]; TRMT112 [PMID 11972053, 32406909]; TRPS1 [PMID 11972053, 32406909]; TRRAP [PMID 11972053, 32406909]; TRUB1 [PMID 11972053, 32406909]; TSG101 [PMID 11972053, 32406909]; TSPO [PMID 11972053, 32406909]; TSR2 [PMID 11972053, 32406909]; TTC1 [PMID 11972053, 32406909]; TTC23 [PMID 11972053, 32406909]; TTC28 [PMID 11972053, 32406909]; TTC33 [PMID 11972053, 32406909]; TTLL5 [PMID 11972053, 32406909]; TUBA1B [PMID 11972053, 32406909]; TUBA1C [PMID 11972053, 32406909]; TUBA3C [PMID 11972053, 32406909]; TUBB [PMID 11972053, 32406909].
AQP7 changes the state of TUBB4A [PMID 11972053, 32406909]; TUBB4B [PMID 11972053, 32406909]; TUBGCP3 [PMID 11972053, 32406909]; TUSC2 [PMID 11972053, 32406909]; TXLNB [PMID 11972053, 32406909]; TXN [PMID 11972053, 32406909]; TXNDC9 [PMID 11972053, 32406909]; TXNL1 [PMID 11972053, 19349280]; TXNL4A [PMID 11972053, 32406909]; TXNRD1 [PMID 11972053, 32406909]; TYSND1 [PMID 11972053, 32406909]; TYW1 [PMID 11972053, 32406909]; UACA [PMID 11972053, 32406909]; UBA2 [PMID 11972053, 32406909]; UBA52 [PMID 11972053, 32406909]; UBALD2 [PMID 11972053, 32406909]; UBAP2L [PMID 11972053, 32406909]; UBB [PMID 11972053, 32406909]; UBE2B [PMID 11972053, 32406909]; UBE2C [PMID 11972053, 32406909]; UBE2D2 [PMID 11972053, 32406909]; UBE2E1 [PMID 11972053, 32406909]; UBE2E2 [PMID 11972053, 32406909]; UBE2E3 [PMID 11972053, 32406909]; UBE2H [PMID 11972053, 32406909].
AQP7 changes the state of UBE2N [PMID 11972053, 32406909]; UBE2S [PMID 11972053, 32406909]; UBE2V2 [PMID 11972053, 32406909]; UBE3A [PMID 11972053, 32406909]; UBE3C [PMID 11972053, 32406909]; UBE4B [PMID 11972053, 32406909]; UBL5 [PMID 11972053, 32406909]; UBN2 [PMID 11972053, 32406909]; UBR2 [PMID 11972053, 32406909]; UBR4 [PMID 11972053, 32406909]; UBR5 [PMID 11972053, 32406909]; UBXN1 [PMID 11972053, 32406909]; UBXN2A [PMID 11972053, 32406909]; UFC1 [PMID 11972053, 32406909]; UFL1 [PMID 11972053, 32406909]; UGGT1 [PMID 11972053, 32406909]; UGP2 [PMID 11972053, 32406909]; UHMK1 [PMID 11972053, 32406909]; UHRF2 [PMID 11972053, 32406909]; ULBP1 [PMID 11972053, 32406909]; ULK1 [PMID 11972053, 32406909]; UMPS [PMID 11972053, 32406909]; UNC119B [PMID 11972053, 32406909]; UQCC2 [PMID 11972053, 32406909]; UQCC4 [PMID 11972053, 32406909].
AQP7 changes the state of UQCC6 [PMID 11972053, 32406909]; UQCR10 [PMID 11972053, 32406909]; UQCRB [PMID 11972053, 32406909]; UQCRC1 [PMID 11972053, 32406909]; UQCRH [PMID 11972053, 32406909]; UQCRQ [PMID 11972053, 32406909]; UROD [PMID 11972053, 32406909]; USP12 [PMID 11972053, 32406909]; USP25 [PMID 11972053, 32406909]; USP32P1 [PMID 11972053, 32406909]; USP35 [PMID 11972053, 32406909]; USP39 [PMID 11972053, 32406909]; USP4 [PMID 11972053, 32406909]; USP42 [PMID 11972053, 32406909]; USP46 [PMID 11972053, 32406909]; USP47 [PMID 11972053, 32406909]; USP48 [PMID 11972053, 32406909]; USP53 [PMID 11972053, 32406909]; USP7 [PMID 11972053, 32406909]; USP9X [PMID 11972053, 32406909]; UTP11 [PMID 11972053, 32406909]; UTP15 [PMID 11972053, 32406909]; UVRAG [PMID 11972053, 32406909]; UXT [PMID 11972053, 32406909]; VAMP4 [PMID 11972053, 32406909].
AQP7 changes the state of VAPA [PMID 11972053, 32406909]; VASH2 [PMID 11972053, 32406909]; VAV2 [PMID 11972053, 32406909]; VCF2 [PMID 11972053, 32406909]; VDAC2 [PMID 11972053, 32406909]; VDAC3 [PMID 11972053, 32406909]; VEGFA [PMID 11972053, 29596344]; VIM [PMID 11972053, 32406909]; VPS13A [PMID 11972053, 32406909]; VPS13C [PMID 11972053, 32406909]; VPS13D [PMID 11972053, 32406909]; VPS29 [PMID 11972053, 32406909]; VPS41 [PMID 11972053, 32406909]; VPS53 [PMID 11972053, 32406909]; VPS54 [PMID 11972053, 32406909]; VPS8 [PMID 11972053, 32406909]; VTA1 [PMID 11972053, 32406909]; WAC [PMID 11972053, 32406909]; WAPL [PMID 11972053, 32406909]; WASHC3 [PMID 11972053, 32406909]; WASHC4 [PMID 11972053, 32406909]; WASHC5 [PMID 11972053, 32406909]; WDFY1 [PMID 11972053, 32406909]; WDFY3 [PMID 11972053, 32406909]; WDHD1 [PMID 11972053, 32406909].
AQP7 changes the state of WDR11 [PMID 11972053, 32406909]; WDR44 [PMID 11972053, 32406909]; WDR5 [PMID 11972053, 32406909]; WDR54 [PMID 11972053, 32406909]; WDR62 [PMID 11972053, 32406909]; WDR70 [PMID 11972053, 32406909]; WDR75 [PMID 11972053, 32406909]; WDR89 [PMID 11972053, 32406909]; WNK1 [PMID 11972053, 32406909]; WRN [PMID 11972053, 32406909]; WWC3 [PMID 11972053, 32406909]; XBP1 [PMID 11972053, 22215663, 32406909]; XDH [PMID 11972053, 32406909]; XPO4 [PMID 11972053, 32406909]; XPOT [PMID 11972053, 32406909]; XPR1 [PMID 11972053, 32406909]; XRCC6 [PMID 11972053, 32406909]; XRN1 [PMID 11972053, 32406909]; YAP1 [PMID 11972053, 32406909]; YBX1 [PMID 11972053, 32406909]; YDJC [PMID 11972053, 32406909]; YEATS2 [PMID 11972053, 32406909]; YEATS4 [PMID 11972053, 32406909]; YJU2 [PMID 11972053, 32406909]; YLPM1 [PMID 11972053, 32406909].
AQP7 changes the state of YPEL2 [PMID 11972053, 32406909]; YPEL5 [PMID 11972053, 32406909]; YTHDC1 [PMID 11972053, 32406909]; YWHAB [PMID 11972053, 32406909]; YWHAE [PMID 11972053, 32406909]; ZBTB38 [PMID 11972053, 32406909]; ZBTB49 [PMID 11972053, 32406909]; ZC3H11A [PMID 11972053, 32406909]; ZC3H12C [PMID 11972053, 32406909]; ZC3H7A [PMID 11972053, 32406909]; ZCCHC10 [PMID 11972053, 32406909]; ZCCHC14 [PMID 11972053, 32406909]; ZCCHC17 [PMID 11972053, 32406909]; ZCCHC2 [PMID 11972053, 32406909]; ZCCHC24 [PMID 11972053, 32406909]; ZCCHC7 [PMID 11972053, 32406909]; ZCRB1 [PMID 11972053, 32406909]; ZDHHC17 [PMID 11972053, 32406909]; ZEB1 [PMID 11972053, 32406909]; ZEB2 [PMID 11972053, 32406909]; ZFAND1 [PMID 11972053, 32406909]; ZFAND2A [PMID 11972053, 32406909]; ZFAND6 [PMID 11972053, 32406909]; ZFAT [PMID 11972053, 32406909]; ZFP1 [PMID 11972053, 32406909].
AQP7 changes the state of ZFP36 [PMID 11972053, 32406909]; ZFP82 [PMID 11972053, 32406909]; ZFPL1 [PMID 11972053, 32406909]; ZFR [PMID 11972053, 32406909]; ZFX [PMID 11972053, 32406909]; ZFYVE16 [PMID 11972053, 32406909]; ZFYVE26 [PMID 11972053, 32406909]; ZFYVE9 [PMID 11972053, 32406909]; ZKSCAN1 [PMID 11972053, 32406909]; ZMIZ1 [PMID 11972053, 32406909]; ZMYM1 [PMID 11972053, 32406909]; ZMYM2 [PMID 11972053, 32406909]; ZMYM4 [PMID 11972053, 32406909]; ZMYND8 [PMID 11972053, 32406909]; ZNF106 [PMID 11972053, 32406909]; ZNF133 [PMID 11972053, 32406909]; ZNF136 [PMID 11972053, 32406909]; ZNF14 [PMID 11972053, 32406909]; ZNF142 [PMID 11972053, 32406909]; ZNF160 [PMID 11972053, 32406909]; ZNF165 [PMID 11972053, 32406909]; ZNF17 [PMID 11972053, 32406909]; ZNF185 [PMID 11972053, 32406909]; ZNF217 [PMID 11972053, 32406909]; ZNF277 [PMID 11972053, 32406909].
AQP7 changes the state of ZNF284 [PMID 11972053, 32406909]; ZNF317 [PMID 11972053, 32406909]; ZNF318 [PMID 11972053, 32406909]; ZNF331 [PMID 11972053, 32406909]; ZNF37A [PMID 11972053, 32406909]; ZNF37BP [PMID 11972053, 32406909]; ZNF385D [PMID 11972053, 32406909]; ZNF407 [PMID 11972053, 32406909]; ZNF415 [PMID 11972053, 32406909]; ZNF426 [PMID 11972053, 32406909]; ZNF430 [PMID 11972053, 32406909]; ZNF432 [PMID 11972053, 32406909]; ZNF443 [PMID 11972053, 32406909]; ZNF45 [PMID 11972053, 32406909]; ZNF462 [PMID 11972053, 32406909]; ZNF468 [PMID 11972053, 32406909]; ZNF490 [PMID 11972053, 32406909]; ZNF507 [PMID 11972053, 32406909]; ZNF525 [PMID 11972053, 32406909]; ZNF543 [PMID 11972053, 32406909]; ZNF558 [PMID 11972053, 32406909]; ZNF567 [PMID 11972053, 32406909]; ZNF593 [PMID 11972053, 32406909]; ZNF598 [PMID 11972053, 32406909]; ZNF605 [PMID 11972053, 32406909].
AQP7 changes the state of ZNF610 [PMID 11972053, 32406909]; ZNF611 [PMID 11972053, 32406909]; ZNF614 [PMID 11972053, 32406909]; ZNF615 [PMID 11972053, 32406909]; ZNF616 [PMID 11972053, 32406909]; ZNF638 [PMID 11972053, 32406909]; ZNF669 [PMID 11972053, 32406909]; ZNF684 [PMID 11972053, 32406909]; ZNF699 [PMID 11972053, 32406909]; ZNF704 [PMID 11972053, 32406909]; ZNF711 [PMID 11972053, 32406909]; ZNF721 [PMID 11972053, 32406909]; ZNF75A [PMID 11972053, 32406909]; ZNF799 [PMID 11972053, 32406909]; ZNF800 [PMID 11972053, 32406909]; ZNF845 [PMID 11972053, 32406909]; ZNF846 [PMID 11972053, 32406909]; ZNFX1 [PMID 11972053, 32406909]; ZRANB1 [PMID 11972053, 32406909]; ZRANB2 [PMID 11972053, 32274925]; ZSWIM6 [PMID 11972053, 32406909]; ZWINT [PMID 11972053, 32406909]; ZXDC [PMID 11972053, 32406909]; ZYG11B [PMID 11972053, 32406909]; ZYX [PMID 11972053, 32406909].
AQP7 changes the state of ZZEF1 [PMID 11972053, 32406909]; ZZZ3 [PMID 11972053, 32406909].
AQP7 controls consumption of glycerol [PMID 19840149].
AQP7 has its expression controlled by INS [PMID 28628672].
AQP7 has its state changed by CXCL8 [PMID 25435355, 28238931]; HSPA1A [PMID 25435355, 31730894].
AQP7 is affected by 3-isobutyl-1-methyl-7H-xanthine [PMID 28628672]; 4,4'-sulfonyldiphenol [PMID 27685785, 28628672]; Lactic Acid [PMID 30851411]; N-Nitrosopyrrolidine [PMID 32234424]; Resveratrol [PMID 23557933]; aflatoxin B1 [PMID 22100608, 30157460]; all-trans-retinoic acid [PMID 15498508]; atrazine [PMID 22378314, 25929836, 33960999]; benzo[a]pyrene [PMID 22316170, 25435355, 32234424]; cisplatin [PMID 27392435]; cyclosporin A [PMID 25562108]; dexamethasone [PMID 14618091, 19853017, 25047013, 28628672]; diazinon [PMID 22964155]; doxorubicin [PMID 29803840]; indometacin [PMID 28628672]; nickel atom [PMID 25583101]; paracetamol [PMID 22230336, 26690555, 29067470]; sodium arsenite [PMID 29301061, 37956786]; tamibarotene [PMID 15498508]; triclosan [PMID 30510588]; valproic acid [PMID 29154799].